Causal activity model. Organism: Danio rerio.

1. phosphate transmembrane transporter activity, enabled by xpr1b [direct assay: PMID 23791524]

Gene products: xpr1b

Model: enabled by xpr1b Drer